# SOD1
Type: protein
Organism: Homo sapiens
Identifier: P00441
Protein name: Superoxide dismutase [Cu-Zn]

Curated causal relations that act on it:
1. DIP2A (Disco-interacting protein 2 homolog A) up-regulates the activity of SOD1 by binding.
  Evidence (PMID 33781892; Mus musculus, brain): DIP2a is associated with SOD in the mitochondria of mouse brain. DIP2a knockout inhibited SOD activity. In this paper, we analyzed the interacting proteins of DIP2A by mass spectrum analysis and found that DIP2A was correlated with superoxide dismutase (SOD), SOD1 and SOD2. Knockout of DIP2A decreased SOD activity and increased the level of ROS in the mouse brain.
2. copper(1+) (small molecule) up-regulates the activity of SOD1 by chemical activation.
  Evidence (PMID 1542024): Copper as a cofactor and regulator of copper,zinc superoxide dismutase
3. CHEK2 (Serine/threonine-protein kinase Chk2) up-regulates the activity of SOD1 by phosphorylation at Ser60 (DNTAGCTsAGPHFNP), Ser99 (KDGVADVsIEDSVIS).
  Evidence (PMID 24647101; Saccharomyces cerevisiae): ROS signaling is mediated by Mec1/ATM and its effector Dun1/Cds1 kinase, through Dun1 interaction with Sod1 and regulation of Sod1 by phosphorylation at S60, 99. In the nucleus, Sod1 binds to the promoters and regulates the expression of oxidative resistance and repair genes.
4. superoxide (small molecule) up-regulates the activity of SOD1 as its precursor.
  Evidence (PMID 29301787; Homo sapiens): Oxidative stress contributes to diabetes mellitus (DM)–induced endothelial dysfunction, which is one of the most common causes of cardiovascular morbidity and mortality.1,2 The major cellular defense against superoxide (O2•−) is SODs (superoxide dismutases), which consists of the SOD1 (cytoplasmic copper zinc SOD [Cu/ZnSOD]), the SOD2 (mitochondrial MnSOD), and the SOD3 (extracellular Cu/ZnSOD).
5. BTG2 (Protein BTG2) increases the expression of SOD1 by transcriptional regulation (indirect).
  Evidence (PMID 22493435; Homo sapiens, MCF-7 cell): BTG2 was found to up-regulate expression of antioxidant enzymes known to be regulated by NFE2L2, including catalase, SOD1, and SOD2
6. CEBPD (CCAAT/enhancer-binding protein delta) increases the expression of SOD1 by transcriptional regulation (indirect).
  Evidence (PMID 20385105; Homo sapiens, urinary bladder carcinoma cell line): Expression of CEBPD reduced cisplatin-induced reactive oxygen species (ROS) and apoptosis in NTUB1 cells by inducing the expression of Cu/Zn-superoxide dismutase (SOD1) via direct promoter transactivation.
7. EGR1 (Early growth response protein 1) increases the expression of SOD1 by transcriptional regulation (indirect).
  Evidence (PMID 9867871; Homo sapiens): The human copper-zinc superoxide dismutase gene (SOD1) proximal promoter is regulated by Sp1, Egr-1, and WT1 via non-canonical binding sites. Egr-1 and two splicing variants of the Egr-related protein WT1 were able to transactivate the SOD1 promoter in co-transfection experiments.
8. MTF1 (Metal regulatory transcription factor 1) increases the expression of SOD1 by transcriptional regulation (indirect).
  Evidence (PMID 15378601; Homo sapiens): MRE-binding transcription factor-1 (MTF-1) is a highly conserved heavy metal-induced transcriptional activator. MTF-1 also activates transcription in response to oxidative stress and regulates the expression of several cytoprotective factor genes, including MT, gamma-glutamylcysteine synthetase, and Cu/Zn-superoxide dismutase.
9. NFE2L2 (Nuclear factor erythroid 2-related factor 2) increases the expression of SOD1 by transcriptional regulation.
  Evidence (PMID 22493435; Homo sapiens): BTG2 was found to up-regulate expression of antioxidant enzymes known to be regulated by NFE2L2, including catalase, SOD1, and SOD2
10. PPARD (Peroxisome proliferator-activated receptor delta) increases the expression of SOD1 by transcriptional regulation (indirect).
  Evidence (PMID 18048767; Homo sapiens, HOS-TE85 cell): Activation of PPAR-delta upregulated the expression of antioxidant genes superoxide dismutase 1, catalase, and thioredoxin and decreased reactive oxygen species production in ECs.
11. SP1 (Transcription factor Sp1) increases the expression of SOD1 by transcriptional regulation (indirect).
  Evidence (PMID 8921911; Homo sapiens): Studies using two mutant versions of this promoter, in which the Sp1 and C/EBP-related factor binding sites were deleted, respectively, revealed that Sp1 and C/EBP-related factors activate the transcription of SOD1 gene. the binding of Sp1 to the proximal upstream region of the Cu/Zn SOD might explain the expression of Cu/Zn SOD in a wide variety of cells.
12. WT1 (Wilms tumor protein) increases the expression of SOD1 by transcriptional regulation.
  Evidence (PMID 9867871; Homo sapiens): The human copper-zinc superoxide dismutase gene (SOD1) proximal promoter is regulated by Sp1, Egr-1, and WT1 via non-canonical binding sites. Egr-1 and two splicing variants of the Egr-related protein WT1 were able to transactivate the SOD1 promoter in co-transfection experiments.
13. SQSTM1 (Sequestosome-1) destabilizes SOD1 by binding.
  Evidence (PMID 19765191; Mus musculus, MEF cell; P00441:p.Ala5Val (mutation causing interaction)): This study provides a novel molecular mechanism by which mutant SOD1 can be recognized by p62 in an ubiquitin-independent fashion and targeted for the autophagy-lysosome degradation pathway.
14. MIF (Macrophage migration inhibitory factor) destabilizes SOD1 by relocalization.
  Evidence (PMID 29371591; Mus musculus, NSC-34 cell; P00441:p.Gly94Ala (mutation causing interaction)): Here, we show that MIF inhibits mutant SOD1 nuclear clearance when overexpressed in motor neuron-like NSC-34 cells SOD1WT is evenly distributed between the cytoplasm and the nucleus while mutant SOD1G93A shows predominantly cytoplasmic distribution (Fig. 1a, b). Expression of MIF in cells expressing SOD1WT had no effect on the distribution of the SOD1WT–EGFP protein. However, expression of MIF together with the mutant SOD1G93A–EGFP, inhibited the nuclear clearance of misfolded SOD1 resulting in a more wild-type-like distribution of the mutant SOD1 protein
15. KLF4 (Krueppel-like factor 4) represses the expression of SOD1 by transcriptional regulation (indirect).
  Evidence (PMID 23370975; Homo sapiens, BE(2)-M17 cell): The expression of superoxide dismutase (SOD) 1 in both mRNA and protein levels was found to be decreased by overexpressing KLF4, while increased by knockdown of KLF4
16. MARCHF5 (E3 ubiquitin-protein ligase MARCHF5) down-regulates the quantity of SOD1 by ubiquitination.
  Evidence (PMID 19741096; Homo sapiens): Cycloheximide-chase assay in the Neuro2a cells indicated that MITOL overexpression promoted mSOD1 degradation and suppressed both the mitochondrial accumulation of mSOD1 and mSOD1-induced reactive oxygen species generation. In vitro ubiquitination assay revealed that MITOL directly ubiquitinates mSOD1.
17. MARCHF5 (E3 ubiquitin-protein ligase MARCHF5) destabilizes SOD1 by ubiquitination.
  Evidence (PMID 19741096; Chlorocebus aethiops, COS cell): Mitochondrial ubiquitin ligase MITOL ubiquitinates mutant SOD1 and attenuates mutant SOD1-induced reactive oxygen species generation